D-Ribopyranose (cpd36715) in ModelSEED biochemistry

formula C5H10O5, charge 0; SMILES OC1OC[C@@H](O)[C@@H](O)[C@H]1O; InChIKey SRBFZHDQGSBBOR-SOOFDHNKSA-N

MetaCyc D-Ribopyranose

Formed in:
- H2O [inside] + ATP [inside] + D-Ribopyranose [outside] => ADP [inside] + Phosphate [inside] + H+ [inside] + D-Ribopyranose [inside] (rxn42874)
- Ribose <=> D-Ribopyranose (rxn47187)